iE2348C_1286: Transport Outer Membrane Porin
Organism: Escherichia coli O127:H6 str. E2348/69
19 reactions and 5 genes.

- Sucrose [periplasm] → Sucrose [cytosol]. Sucrose transport via permease, encoded by E2348C_RS13685.
- Isocitrate [extracellular space] ⇌ Isocitrate [periplasm]. Citrate transport via diffusion extracellular to periplasm, encoded by E2348C_RS01240 or E2348C_RS08210 or E2348C_RS12650.
- 3-Phospho-D-glycerate [extracellular space] ⇌ 3-Phospho-D-glycerate [periplasm]. 3 Phospho D glycerate transport via diffusion extracellular to periplasm, encoded by E2348C_RS01240 or E2348C_RS08210 or E2348C_RS12650.
- Deoxyribose [extracellular space] ⇌ Deoxyribose [periplasm]. Deoxyribose transport via diffusion extracellular to periplasm, encoded by E2348C_RS01240 or E2348C_RS08210 or E2348C_RS12650.
- 2-Aminoethylphosphonate [extracellular space] ⇌ 2-Aminoethylphosphonate [periplasm]. AEP transport via diffusion extracellular to periplasm, encoded by E2348C_RS01240 or E2348C_RS08210 or E2348C_RS12650.
- D-Glycerate 2-phosphate [extracellular space] ⇌ D-Glycerate 2-phosphate [periplasm]. D Glycerate 2 phosphate transport via diffusion extracellular to periplasm, encoded by E2348C_RS01240 or E2348C_RS08210 or E2348C_RS12650.
- Formamide [extracellular space] ⇌ Formamide [periplasm]. Formamide transport via diffusion extracellular to periplasm, encoded by E2348C_RS01240 or E2348C_RS08210 or E2348C_RS12650.
- Salmochelin-SX [extracellular space] ⇌ Salmochelin-SX [periplasm]. Salmochelin SX via diffusion extracellular to periplasm, encoded by E2348C_RS01240 or E2348C_RS08210 or E2348C_RS12650.
- L Cystine [extracellular space] ⇌ L Cystine [periplasm]. L cystine transport via diffusion extracellular to periplasm, encoded by E2348C_RS01240 or E2348C_RS08210 or E2348C_RS12650.
- Oxaloacetate [extracellular space] ⇌ Oxaloacetate [periplasm]. Oxaloacetate transport via diffusion extracellular to periplasm (EC 5.3.2.2), encoded by E2348C_RS08210 or E2348C_RS01240 or E2348C_RS12650.
- Tetrathionate [extracellular space] ⇌ Tetrathionate [periplasm]. Tetrathionate transport via diffusion extracellular to periplasm, encoded by E2348C_RS01240 or E2348C_RS08210 or E2348C_RS12650.
- D-Tagatose [extracellular space] ⇌ D-Tagatose [periplasm]. D Tagatose transport via diffusion extracellular to periplasm, encoded by E2348C_RS01240 or E2348C_RS08210 or E2348C_RS12650.
- Cis-Aconitate [extracellular space] ⇌ Cis-Aconitate [periplasm]. Cisaconitat transport via diffusion extracellular to periplasm, encoded by E2348C_RS01240 or E2348C_RS08210 or E2348C_RS12650.
- Aminoimidazole-riboside [extracellular space] ⇌ Aminoimidazole-riboside [periplasm]. Aminoimidazole riboside transport via diffusion extracellular to periplasm, encoded by E2348C_RS01240 or E2348C_RS08210 or E2348C_RS12650.
- Cellobiose [extracellular space] ⇌ Cellobiose [periplasm]. Cellobiose transport transport via diffusion extracellular to periplasm, encoded by E2348C_RS01240 or E2348C_RS04900 or E2348C_RS08210 or E2348C_RS12650.
- Raffinose [extracellular space] ⇌ Raffinose [periplasm]. Raffinose transport transport via diffusion extracellular to periplasm, encoded by E2348C_RS01240 or E2348C_RS04900 or E2348C_RS08210 or E2348C_RS12650.
- 3 Hydroxyphenylacetic acid [extracellular space] ⇌ 3 Hydroxyphenylacetic acid [periplasm]. 3 hydroxyphenylacetic acid transport via diffusion extracellular to periplasm, encoded by E2348C_RS01240 or E2348C_RS04900 or E2348C_RS08210 or E2348C_RS12650.
- D Galactosamine [extracellular space] ⇌ D Galactosamine [periplasm]. D Galactosamine transport transport via diffusion extracellular to periplasm, encoded by E2348C_RS01240 or E2348C_RS04900 or E2348C_RS08210 or E2348C_RS12650.
- Salicin [extracellular space] ⇌ Salicin [periplasm]. Salicin transport transport via diffusion extracellular to periplasm, encoded by E2348C_RS01240 or E2348C_RS04900 or E2348C_RS08210 or E2348C_RS12650.

Genes: E2348C_RS13685, E2348C_RS01240, E2348C_RS08210, E2348C_RS12650, E2348C_RS04900